Pathway figure: Contribution of Rho to canonical Wnt3A signaling
Paper: RHO GTPASE ACTIVITY MODULATES WNT3A/β-CATENIN SIGNALING. Jessica Rossol-Allison, et al. Cell Signal. ;21(11):1559-1568. PMC2735600, Figure 7
Automatic matches of the figure's words to Homo sapiens gene names (unchecked): WNT3A, LRP6, LRP5, GSK3B, APC, RHOA

Caption: Contribution of Rho to canonical Wnt3A signaling. Cytosolic β–catenin is continuously degraded in unstimulated cells via a process initiated by its binding to a complex of proteins that includes axin, the adenomatous polyposis coli (APC) protein and glycogen synthase kinase 3β (GSK3β), termed the β–catenin destruction complex. This complex interacts with β– catenin to induce its phosphorylation, which targets it for ubiquitination and degradation by the proteosome. Wnt binding by Fzd and a co-receptor, LRP5/6, activates a positive regulator of the pathway, disheveled (Dvl), which in turn inactivates the destruction complex and allows the accumulation of cytoplasmic β–catenin [52]. Stabilized β–catenin can then shuttle into the nucleus and bind to members of the T-cell factor (TCF)/lymphoid enhancing factor (LEF) family of transcription factors to induce expression of target genes [53]. Wnt3A binding to Fzd and LRP5/6 also leads to the activation of RhoA GTPase in a manner that depends, at least in part, upon Dvl and possibly other pathways yet to be defined. Our results show that activated RhoA, through the stimulation of ROCK, potentiates the β–catenin-dependent induction of target genes via unknown intermediates indicated by the dashed line. The full activation of these genes, which comprise a subset of the β–catenin targets, is dependent on both β–catenin and Rho and is required for Wnt3A–driven cellular consequences, including osteoblastic differentiation.
